Hedgehog pathway activation through the primary cilium
Clinical Implications of Primary Cilia in Skin Cancer. Abrar Choudhury, et al. Dermatol Ther (Heidelb). 2020 Apr;10(2):233-248. PMC7090118, F3

Hedgehog pathway activation through the primary cilium. When the Hedgehog pathway is off, patched (PTCH1) localizes to the primary cilium and prevents Smoothened (SMO) from entering the cilium. Simultaneously, suppressor of fused homolog (SUFU) binds to and inhibits the activity of glioma-associated oncogene homolog (GLI) transcription factors. Hedgehog ligands (HH) activate the pathway by binding to PTCH1, causing it to leave the cilium, and allowing SMO to enter. SMO in turn activates GLI proteins, allowing for the transcription of Hedgehog target genes

Text mining of the figure suggests these Homo sapiens genes: SUFU, PTCH1, SMO
Text mining of the figure suggests these Mus musculus genes: Sufu, Ptch1, am, Smo
